Text mining of the figure suggests these Homo sapiens genes: CAND1, CUL1, RBX1

Caption: Auxin regulation of gene expression. (a) Under sub-threshold auxin concentrations the Aux/IAA proteins heterodimerize with the ARF transcription factors, thereby repressing auxin-inducible gene expression. (b) The active SCFTIR1 complex, containing RUB-modified CUL1, is shown at the bottom. The CSN complex can cleave the RUB modifier from CUL1, thus facilitating CAND1 binding to CUL1 and SCF disassembly. Conjugation of RUB to CUL1 by the AXR1-ECR1 and RCE1 enzymes might free CUL1 from CAND1, promoting re-assembly of the active complex. Genetic studies have shown that all of the components depicted in this figure are required for optimal SCFTIR1 activity in vivo. (c) Auxin binding to the TIR1/AFB receptors promotes the recruitment of Aux/IAA proteins to the SCF complex. Subsequent Aux/IAA ubiquitinylation and proteasome-mediated degradation results in a decline in Aux/IAA protein levels, thus de-repressing auxin-inducible gene expression. In addition to genes responsible for specific auxin responses, the Aux/IAA genes themselves are auxin-inducible. This might represent a negative feedback loop that ensures a transient response, with the nascent Aux/IAA proteins attenuating the signaling pathway as auxin levels fall by restoring repression of the ARF transcription factors. DBD, DNA-binding domain; E1, ubiquitin-activating enzyme; E2, ubiquitin-conjugating enzyme; U, ubiquitin; R, RUB. *,AFB1, AFB2, or AFB3.
Paper: Auxin signaling. Marcel Quint, et al. Curr Opin Plant Biol. ;9(5):448-453. PMC2424235, F1
Pathway figure: Auxin signaling
